# C1a-C2a:*-*:C2c-C2y; C1b-C1x:C2c+*-*+C1y:C1b-C1x; C1b-C1y:O2b+*+*-*+C1y+C1z:C2b-C1y; C2b-C1x:*-*:C1b+C2c-C1x+C1z; C2b-C1y:*-C1x:C1b+C2c-C1y+C2y; C2b-C1y:*-C1y:C1b+C2c-C1x+C1z; C2c-C1z:*-C1y:C1a+C1a+C2b-C1a+C1a+C1x; C2c-C1z:*-C2y:C1a+C1b+C2b-C1a+C1x+C1y; C2c-C2y:C1b+*-*+C1z:C1a+C2b-C2a+C1y
KEGG reaction class RC02181 (atom-type changes at the reaction centre, the different atoms and the matched atoms)

## Substrate-product pairs
trans,trans-Farnesyl diphosphate / Longifolene

## Reactions
trans,trans-Farnesyl diphosphate <=> Longifolene + Diphosphate (R08542)

## Pathways
Sesquiterpenoid and triterpenoid biosynthesis (rn00909)
Metabolic pathways (rn01100)

## Orthologs
longifolene/alpha-longipinene synthase [EC:4.2.3.58 4.2.3.80] (K14185)
